Organism: Homo sapiens
Source: PhosphoSitePlus regulatory sites

Modified sites with a known effect (4):
- S601 phosphorylation: WLLFLRGsLPTFRSS | function: molecular association, regulation | protein binding: FLNA (disrupted); 14-3-3 zeta (induced); VWF (induced) | PMID 19875727
- S629 phosphorylation: LVAGRRPsALSQGRG | function: molecular association, regulation | protein binding: 14-3-3 sigma (induced); 14-3-3 zeta (induced); PIK3R1 (induced) | PMID 18299448; 19874472
- S632 phosphorylation: GRRPSALsQGRGQDL | function: molecular association, regulation | process: cytoskeletal reorganization | protein binding: 14-3-3 sigma (induced); 14-3-3 zeta (induced); PIK3R1 (induced) | note: cell spreading (not adhering efficiency) | PMID 15054037; 18299448; 19874472
- S651 phosphorylation: SIRYSGHsL______ | function: molecular association, regulation | protein binding: 14-3-3 sigma (induced); 14-3-3 zeta (induced) | PMID 10559231; 18299448; 19874472

Protein: GP1BA (glycoprotein Ib platelet subunit alpha)
Protein type: Cell adhesion; Cell surface; Membrane protein, integral
UniProt: P07359
